Pathway figure: MTOR signaling pathway in ischemic stroke (created with BioRender
Paper: Rhoa/ROCK, mTOR and Secretome-Based Treatments for Ischemic Stroke: New Perspectives. Elena Anca Pinoșanu, et al. Curr Issues Mol Biol. 2024 Apr;46(4). PMC11049286, F3
Candidate Homo sapiens genes, from OCR of the figure and alias matching: PIK3CA, PIK3CB, PIK3CD, PIK3CG, PIK3R3, PIK3R4, PIK3R5, PIK3R6, PIK3R1, PIK3R2, AKT1, AKT2, AKT3, PRKAA1, PRKAA2, PRKAB1, PRKAB2, PRKAG1, PRKAG2, PRKAG3, MTOR

Caption: Overview of mTOR signaling pathway in ischemic stroke (created with BioRender.com (accessed on 10 March 2024))
